tocotrienol, delta
Gallus gallus, Comparative Toxicogenomics Database, MeSH C082097

Tocotrienol, delta results in increased expression of mRNA:
- ALDH8A1, APOV1, ATP1B1, COL6A1, EDNRB, ERP29, F2, GPX3, HSP90B1, IL10RB, IL1R1, MYH11, NDUFS1, NR2C1, PPT1, PTGDS, RAN, SCARI94, SOCS1, SQLE, SUCLG2, TARP, TCRD, TSPAN3, UBE3C (PMID 21356098)

Tocotrienol, delta results in decreased expression of mRNA:
- BCL9, C1D, CDC2L1, CPT1A, GSTT1L, HSPB9, IDI1, IP6K2, JUN, PCK1, PNISR, PSME4, PSMG2, PTGS2, PTPN2, RASGRP3 (PMID 21356098)

Tocotrienol, delta results in decreased expression of protein:
- TNF (PMID 21356098)

Effects on cell and tissue processes:
- tocotrienol, delta inhibits the reaction [Dexamethasone results in increased cholesterol biosynthetic process], in Serum (PMID 21356098)
- tocotrienol, delta results in decreased cholesterol biosynthetic process, in Serum (PMID 21356098)
- [Amiloride co-treated with tocotrienol, delta] results in decreased nitric oxide biosynthetic process, in Serum (PMID 21356098)
- [Dexamethasone co-treated with tocotrienol, delta] results in decreased nitric oxide biosynthetic process, in Serum (PMID 21356098)
- [Quercetin co-treated with tocotrienol, delta] results in decreased nitric oxide biosynthetic process, in Serum (PMID 21356098)
- [Riboflavin co-treated with tocotrienol, delta] results in decreased nitric oxide biosynthetic process, in Serum (PMID 21356098)
- tocotrienol, delta results in decreased nitric oxide biosynthetic process, in Serum (PMID 21356098)
- tocotrienol, delta inhibits the reaction [Dexamethasone results in increased triglyceride biosynthetic process], in Serum (PMID 21356098)
- tocotrienol, delta promotes the reaction [Amiloride results in decreased triglyceride biosynthetic process], in Serum (PMID 21356098)
- tocotrienol, delta results in decreased triglyceride biosynthetic process, in Serum (PMID 21356098)
